Benzo(a)pyrene (part 15 of 18)
Mus musculus, Comparative Toxicogenomics Database, MeSH D001564

- [Benzo(a)pyrene co-treated with benz(a)anthracene co-treated with benzo(b)fluoranthene co-treated with chrysene] results in decreased expression of PPIG mRNA (PMID 27858113)
- [arsenite co-treated with Benzo(a)pyrene] results in decreased expression of PPP1R3C mRNA (PMID 15894712)
- [Benzo(a)pyrene co-treated with benz(a)anthracene co-treated with benzo(b)fluoranthene co-treated with chrysene] results in increased expression of PRKAG3 mRNA (PMID 27858113)
- [Benzo(a)pyrene co-treated with benz(a)anthracene co-treated with benzo(b)fluoranthene co-treated with chrysene] results in decreased expression of PRKCE mRNA (PMID 27858113)
- [arsenite co-treated with Benzo(a)pyrene] results in decreased expression of PRKD1 mRNA (PMID 15894712)
- PRKDC protein affects the susceptibility to [Caffeine co-treated with Benzo(a)pyrene] (PMID 20888899)
- PRKDC protein affects the susceptibility to [Wortmannin co-treated with Benzo(a)pyrene] (PMID 20888899)
- [arsenite co-treated with Benzo(a)pyrene] results in decreased expression of PRKG1 mRNA (PMID 15894712)
- 3-methyladenine inhibits the reaction [Benzo(a)pyrene results in decreased expression of PRL mRNA] (PMID 39454710)
- Chloroquine inhibits the reaction [Benzo(a)pyrene results in decreased expression of PRL mRNA] (PMID 39454710)
- 3-methyladenine inhibits the reaction [Benzo(a)pyrene results in decreased expression of PRL8A2 mRNA] (PMID 39454710)
- Chloroquine inhibits the reaction [Benzo(a)pyrene results in decreased expression of PRL8A2 mRNA] (PMID 39454710)
- [Benzo(a)pyrene co-treated with benz(a)anthracene co-treated with benzo(b)fluoranthene co-treated with chrysene] results in decreased expression of PROSER2 mRNA (PMID 27858113)
- [Benzo(a)pyrene co-treated with Dextran Sulfate] results in increased expression of PROX1 mRNA (PMID 26271895)
- [Benzo(a)pyrene co-treated with benz(a)anthracene co-treated with benzo(b)fluoranthene co-treated with chrysene] results in decreased expression of PRPF38B mRNA (PMID 27858113)
- [Benzo(a)pyrene co-treated with benz(a)anthracene co-treated with benzo(b)fluoranthene co-treated with chrysene] results in decreased expression of PRPF4B mRNA (PMID 27858113)
- [Potassium Dichromate co-treated with potassium chromate(VI)] inhibits the reaction [Benzo(a)pyrene results in increased expression of PRR13 mRNA] (PMID 14625279)
- [Benzo(a)pyrene co-treated with benz(a)anthracene co-treated with benzo(b)fluoranthene co-treated with chrysene] results in increased expression of PRR7 mRNA (PMID 27858113)
- [Benzo(a)pyrene co-treated with Dextran Sulfate] results in increased expression of PRRC2C mRNA (PMID 26271895)
- [Benzo(a)pyrene co-treated with benz(a)anthracene co-treated with benzo(b)fluoranthene co-treated with chrysene] results in increased expression of PRRG3 mRNA (PMID 27858113)
- [Benzo(a)pyrene co-treated with benz(a)anthracene co-treated with benzo(b)fluoranthene co-treated with chrysene] results in increased expression of PRSS12 mRNA (PMID 27858113)
- [Benzo(a)pyrene co-treated with benz(a)anthracene co-treated with benzo(b)fluoranthene co-treated with chrysene] results in increased expression of PRSS23 mRNA (PMID 27858113)
- [Benzo(a)pyrene co-treated with benz(a)anthracene co-treated with benzo(b)fluoranthene co-treated with chrysene] results in increased expression of PSRC1 mRNA (PMID 27858113)
- [Benzo(a)pyrene co-treated with benz(a)anthracene co-treated with benzo(b)fluoranthene co-treated with chrysene] results in decreased expression of PTBP1 mRNA (PMID 27858113)
- thymoquinone inhibits the reaction [Benzo(a)pyrene results in decreased expression of PTEN protein] (PMID 36193556)
- PTGER1 results in increased susceptibility to Benzo(a)pyrene (PMID 21739481)
- Diosmin inhibits the reaction [Benzo(a)pyrene results in increased expression of PTGER2 protein] (PMID 35920545)
- Curcumin inhibits the reaction [Benzo(a)pyrene results in increased expression of PTGES2 protein] (PMID 18321868)
- [1-methylanthracene co-treated with fluoranthene] promotes the reaction [Benzo(a)pyrene results in increased expression of PTGS2 mRNA] (PMID 29170806)
- [arsenite co-treated with Benzo(a)pyrene] results in increased expression of PTGS2 mRNA (PMID 15894712)
- baicalein inhibits the reaction [Benzo(a)pyrene results in increased expression of PTGS2 mRNA] (PMID 22369883)
- Benzo(a)pyrene promotes the reaction [Lipopolysaccharides results in increased expression of PTGS2 protein] (PMID 27329536)
- carvacrol inhibits the reaction [Benzo(a)pyrene results in increased expression of PTGS2 protein] (PMID 29019276)
- Diosmin inhibits the reaction [Benzo(a)pyrene results in increased expression of PTGS2 protein] (PMID 32061149, 35920545)
- Docosahexaenoic Acids promotes the reaction [Benzo(a)pyrene promotes the reaction [Lipopolysaccharides results in increased expression of PTGS2 protein]] (PMID 27329536)
- Docosahexaenoic Acids promotes the reaction [Benzo(a)pyrene results in increased expression of PTGS2 protein] (PMID 27329536)
- gingerol inhibits the reaction [Benzo(a)pyrene results in increased expression of PTGS2 protein] (PMID 31004597)
- N-(2-cyclohexyloxy-4-nitrophenyl)methanesulfonamide inhibits the reaction [Benzo(a)pyrene results in increased expression of PTGS2 protein] (PMID 32115946)
- Plant Extracts inhibits the reaction [Benzo(a)pyrene results in increased expression of PTGS2 protein] (PMID 28032951)
- [Benzo(a)pyrene co-treated with benz(a)anthracene co-treated with benzo(b)fluoranthene co-treated with chrysene] results in decreased expression of PTMA mRNA (PMID 27858113)
- [Benzo(a)pyrene co-treated with benz(a)anthracene co-treated with benzo(b)fluoranthene co-treated with chrysene] results in decreased expression of PTPRB mRNA (PMID 27858113)
- [arsenite co-treated with Benzo(a)pyrene] results in decreased expression of PTPRG mRNA (PMID 15894712)
- [Benzo(a)pyrene co-treated with benz(a)anthracene co-treated with benzo(b)fluoranthene co-treated with chrysene] results in increased expression of PTPRG mRNA (PMID 27858113)
- [Benzo(a)pyrene co-treated with benz(a)anthracene co-treated with benzo(b)fluoranthene co-treated with chrysene] results in decreased expression of PVRL1 mRNA (PMID 27858113)
- [Benzo(a)pyrene co-treated with benz(a)anthracene co-treated with benzo(b)fluoranthene co-treated with chrysene] results in increased expression of PWWP4B mRNA (PMID 27858113)
- [Benzo(a)pyrene co-treated with benz(a)anthracene co-treated with benzo(b)fluoranthene co-treated with chrysene] results in decreased expression of RAB11FIP1 mRNA (PMID 27858113)
- [Benzo(a)pyrene co-treated with benz(a)anthracene co-treated with benzo(b)fluoranthene co-treated with chrysene] results in increased expression of RAD51 mRNA (PMID 27858113)
- [Benzo(a)pyrene co-treated with benz(a)anthracene co-treated with benzo(b)fluoranthene co-treated with chrysene] results in increased expression of RAI2 mRNA (PMID 27858113)
- [Benzo(a)pyrene co-treated with benz(a)anthracene co-treated with benzo(b)fluoranthene co-treated with chrysene] results in increased expression of RAMP3 mRNA (PMID 27858113)
- [Benzo(a)pyrene co-treated with benz(a)anthracene co-treated with benzo(b)fluoranthene co-treated with chrysene] results in increased expression of RASD2 mRNA (PMID 27858113)
- [Benzo(a)pyrene co-treated with benz(a)anthracene co-treated with benzo(b)fluoranthene co-treated with chrysene] results in increased expression of RASGEF1C mRNA (PMID 27858113)
- [Benzo(a)pyrene co-treated with benz(a)anthracene co-treated with benzo(b)fluoranthene co-treated with chrysene] results in increased expression of RASGRP3 mRNA (PMID 27858113)
- [Benzo(a)pyrene co-treated with benz(a)anthracene co-treated with benzo(b)fluoranthene co-treated with chrysene] results in decreased expression of RASL11A mRNA (PMID 27858113)
- [Benzo(a)pyrene co-treated with benz(a)anthracene co-treated with benzo(b)fluoranthene co-treated with chrysene] results in increased expression of RBP1 mRNA (PMID 27858113)
- [Benzo(a)pyrene co-treated with benz(a)anthracene co-treated with benzo(b)fluoranthene co-treated with chrysene] results in increased expression of REEP1 mRNA (PMID 27858113)
- [Benzo(a)pyrene co-treated with benz(a)anthracene co-treated with benzo(b)fluoranthene co-treated with chrysene] results in increased expression of REEP2 mRNA (PMID 27858113)
- baicalein inhibits the reaction [Benzo(a)pyrene results in increased expression of RELA protein] (PMID 22369883)
- Diosmin inhibits the reaction [Benzo(a)pyrene results in increased expression of RELA protein] (PMID 32061149)
- Docosahexaenoic Acids inhibits the reaction [Benzo(a)pyrene results in increased activity of RELA protein] (PMID 27329536)
- Docosahexaenoic Acids inhibits the reaction [[Lipopolysaccharides co-treated with Benzo(a)pyrene] results in increased activity of RELA protein] (PMID 27329536)
- hesperetin inhibits the reaction [Benzo(a)pyrene results in increased expression of RELA protein] (PMID 26546711)
- [Lipopolysaccharides co-treated with Benzo(a)pyrene] results in increased activity of RELA protein (PMID 27329536)
- Plant Extracts inhibits the reaction [Benzo(a)pyrene results in increased expression of RELA protein] (PMID 28032951)
- [Benzo(a)pyrene co-treated with benz(a)anthracene co-treated with benzo(b)fluoranthene co-treated with chrysene] results in increased expression of REV1 mRNA (PMID 27858113)
- [corannulene co-treated with Benzo(a)pyrene] results in increased expression of RGS1 mRNA (PMID 32417428)
- [Benzo(a)pyrene co-treated with benz(a)anthracene co-treated with benzo(b)fluoranthene co-treated with chrysene] results in increased expression of RGS12 mRNA (PMID 27858113)
- [Benzo(a)pyrene co-treated with benz(a)anthracene co-treated with benzo(b)fluoranthene co-treated with chrysene] results in decreased expression of RGS7BP mRNA (PMID 27858113)
- [Benzo(a)pyrene co-treated with benz(a)anthracene co-treated with benzo(b)fluoranthene co-treated with chrysene] results in increased expression of RHOB mRNA (PMID 27858113)
- [Benzo(a)pyrene co-treated with benz(a)anthracene co-treated with benzo(b)fluoranthene co-treated with chrysene] results in decreased expression of RHOX8 mRNA (PMID 27858113)
- Acetylcysteine affects the reaction [Benzo(a)pyrene affects the expression of RIPK1 protein] (PMID 35777681)
- Acetylcysteine affects the reaction [Benzo(a)pyrene affects the expression of RIPK3 protein] (PMID 35777681)
- [Benzo(a)pyrene co-treated with benz(a)anthracene co-treated with benzo(b)fluoranthene co-treated with chrysene] results in increased expression of RIPPLY3 mRNA (PMID 27858113)
- [Benzo(a)pyrene co-treated with benz(a)anthracene co-treated with benzo(b)fluoranthene co-treated with chrysene] results in decreased expression of RMRP mRNA (PMID 27858113)
- [Benzo(a)pyrene co-treated with benz(a)anthracene co-treated with benzo(b)fluoranthene co-treated with chrysene] results in decreased expression of RN4.5S mRNA (PMID 27858113)
- [Benzo(a)pyrene co-treated with benz(a)anthracene co-treated with benzo(b)fluoranthene co-treated with chrysene] results in decreased expression of RNASE10 mRNA (PMID 27858113)
- [Benzo(a)pyrene co-treated with benz(a)anthracene co-treated with benzo(b)fluoranthene co-treated with chrysene] results in increased expression of RNASEH2B mRNA (PMID 27858113)
- [Benzo(a)pyrene co-treated with benz(a)anthracene co-treated with benzo(b)fluoranthene co-treated with chrysene] results in decreased expression of RNF144A mRNA (PMID 27858113)
- [Benzo(a)pyrene co-treated with benz(a)anthracene co-treated with benzo(b)fluoranthene co-treated with chrysene] results in increased expression of RNF169 mRNA (PMID 27858113)
- [Benzo(a)pyrene co-treated with benz(a)anthracene co-treated with benzo(b)fluoranthene co-treated with chrysene] results in decreased expression of RNU2-10 mRNA (PMID 27858113)
- [Benzo(a)pyrene co-treated with benz(a)anthracene co-treated with benzo(b)fluoranthene co-treated with chrysene] results in decreased expression of ROCK2 mRNA (PMID 27858113)
- [Benzo(a)pyrene co-treated with benz(a)anthracene co-treated with benzo(b)fluoranthene co-treated with chrysene] results in increased expression of RORC mRNA (PMID 27858113)
- [Benzo(a)pyrene co-treated with benz(a)anthracene co-treated with benzo(b)fluoranthene co-treated with chrysene] results in increased expression of RPAP2 mRNA (PMID 27858113)
- [Benzo(a)pyrene co-treated with benz(a)anthracene co-treated with benzo(b)fluoranthene co-treated with chrysene] results in increased expression of RPS27L mRNA (PMID 27858113)
- [Benzo(a)pyrene co-treated with benz(a)anthracene co-treated with benzo(b)fluoranthene co-treated with chrysene] results in increased expression of RRM1 mRNA (PMID 27858113)
- [Benzo(a)pyrene co-treated with benz(a)anthracene co-treated with benzo(b)fluoranthene co-treated with chrysene] results in increased expression of RRM2 mRNA (PMID 27858113)
- [Benzo(a)pyrene co-treated with benz(a)anthracene co-treated with benzo(b)fluoranthene co-treated with chrysene] results in decreased expression of RRP1 mRNA (PMID 27858113)
- [Benzo(a)pyrene co-treated with benz(a)anthracene co-treated with benzo(b)fluoranthene co-treated with chrysene] results in decreased expression of RS1 mRNA (PMID 27858113)
- [Benzo(a)pyrene co-treated with benz(a)anthracene co-treated with benzo(b)fluoranthene co-treated with chrysene] results in decreased expression of RS5-8S1 mRNA (PMID 27858113)
- [Benzo(a)pyrene co-treated with benz(a)anthracene co-treated with benzo(b)fluoranthene co-treated with chrysene] results in decreased expression of RTP3 mRNA (PMID 27858113)
- [Benzo(a)pyrene co-treated with benz(a)anthracene co-treated with benzo(b)fluoranthene co-treated with chrysene] results in decreased expression of RUFY2 mRNA (PMID 27858113)
- [Benzo(a)pyrene co-treated with benz(a)anthracene co-treated with benzo(b)fluoranthene co-treated with chrysene] results in decreased expression of S100A14 mRNA (PMID 27858113)
- [Benzo(a)pyrene co-treated with benz(a)anthracene co-treated with benzo(b)fluoranthene co-treated with chrysene] results in decreased expression of S100A6 mRNA (PMID 27858113)
- Benzo(a)pyrene results in increased expression of and results in increased ubiquitination of S100A6 protein (PMID 23892563)
- [Benzo(a)pyrene co-treated with benz(a)anthracene co-treated with benzo(b)fluoranthene co-treated with chrysene] results in decreased expression of S1PR1 mRNA (PMID 27858113)
- [corannulene co-treated with Benzo(a)pyrene] results in decreased expression of SAA1 mRNA (PMID 32417428)
- [corannulene co-treated with Benzo(a)pyrene] results in decreased expression of SAA2 mRNA (PMID 32417428)
- [Benzo(a)pyrene co-treated with benz(a)anthracene co-treated with benzo(b)fluoranthene co-treated with chrysene] results in increased expression of SAC3D1 mRNA (PMID 27858113)
- [Benzo(a)pyrene co-treated with benz(a)anthracene co-treated with benzo(b)fluoranthene co-treated with chrysene] results in decreased expression of SCD1 mRNA (PMID 27858113)
- [Benzo(a)pyrene co-treated with benz(a)anthracene co-treated with benzo(b)fluoranthene co-treated with chrysene] results in increased expression of SCN3B mRNA (PMID 27858113)
- [Benzo(a)pyrene co-treated with benz(a)anthracene co-treated with benzo(b)fluoranthene co-treated with chrysene] results in increased expression of SDF4 mRNA (PMID 27858113)
- [Benzo(a)pyrene co-treated with benz(a)anthracene co-treated with benzo(b)fluoranthene co-treated with chrysene] results in increased expression of SEC1 mRNA (PMID 27858113)
- [Potassium Dichromate co-treated with potassium chromate(VI)] inhibits the reaction [Benzo(a)pyrene results in increased expression of SELENBP1 mRNA] (PMID 14625279)
- [Benzo(a)pyrene co-treated with benz(a)anthracene co-treated with benzo(b)fluoranthene co-treated with chrysene] results in increased expression of SELL mRNA (PMID 27858113)
- [corannulene co-treated with Benzo(a)pyrene] results in increased expression of SELL mRNA (PMID 32417428)
- [Benzo(a)pyrene co-treated with benz(a)anthracene co-treated with benzo(b)fluoranthene co-treated with chrysene] results in increased expression of SEMA3C mRNA (PMID 27858113)
- [arsenite co-treated with Benzo(a)pyrene] results in decreased expression of SEMA5A mRNA (PMID 15894712)
- [Benzo(a)pyrene co-treated with benz(a)anthracene co-treated with benzo(b)fluoranthene co-treated with chrysene] results in decreased expression of SEPTIN11 mRNA (PMID 27858113)
- [Benzo(a)pyrene co-treated with benz(a)anthracene co-treated with benzo(b)fluoranthene co-treated with chrysene] results in decreased expression of SEPTIN3 mRNA (PMID 27858113)
- [Benzo(a)pyrene co-treated with benz(a)anthracene co-treated with benzo(b)fluoranthene co-treated with chrysene] results in increased expression of SERP2 mRNA (PMID 27858113)
- [Benzo(a)pyrene co-treated with benz(a)anthracene co-treated with benzo(b)fluoranthene co-treated with chrysene] results in increased expression of SERPINA3F mRNA (PMID 27858113)
- [Benzo(a)pyrene co-treated with benz(a)anthracene co-treated with benzo(b)fluoranthene co-treated with chrysene] results in increased expression of SERPINA3G mRNA (PMID 27858113)
- [Benzo(a)pyrene co-treated with benz(a)anthracene co-treated with benzo(b)fluoranthene co-treated with chrysene] results in increased expression of SERPINB10 mRNA (PMID 27858113)
- [Benzo(a)pyrene co-treated with benz(a)anthracene co-treated with benzo(b)fluoranthene co-treated with chrysene] results in increased expression of SERPINB1A mRNA (PMID 27858113)
- [arsenite co-treated with Benzo(a)pyrene] results in decreased expression of SERPINE1 mRNA (PMID 15894712)
- [Benzo(a)pyrene co-treated with benz(a)anthracene co-treated with benzo(b)fluoranthene co-treated with chrysene] results in increased expression of SERPINE1 mRNA (PMID 27858113)
- [Benzo(a)pyrene co-treated with benz(a)anthracene co-treated with benzo(b)fluoranthene co-treated with chrysene] results in decreased expression of SERTAD2 mRNA (PMID 27858113)
- [Benzo(a)pyrene co-treated with benz(a)anthracene co-treated with benzo(b)fluoranthene co-treated with chrysene] results in increased expression of SESN2 mRNA (PMID 27858113)
- [Benzo(a)pyrene co-treated with benz(a)anthracene co-treated with benzo(b)fluoranthene co-treated with chrysene] results in decreased expression of SETD1B mRNA (PMID 27858113)
- [Benzo(a)pyrene co-treated with benz(a)anthracene co-treated with benzo(b)fluoranthene co-treated with chrysene] results in decreased expression of SFI1 mRNA (PMID 27858113)
- [arsenite co-treated with Benzo(a)pyrene] results in decreased expression of SFRP4 mRNA (PMID 15894712)
- [Benzo(a)pyrene co-treated with benz(a)anthracene co-treated with benzo(b)fluoranthene co-treated with chrysene] results in decreased expression of SFXN2 mRNA (PMID 27858113)
- [arsenite co-treated with Benzo(a)pyrene] results in decreased expression of SGCD mRNA (PMID 15894712)
- [Benzo(a)pyrene co-treated with benz(a)anthracene co-treated with benzo(b)fluoranthene co-treated with chrysene] results in decreased expression of SGMS1 mRNA (PMID 27858113)
- [Benzo(a)pyrene co-treated with benz(a)anthracene co-treated with benzo(b)fluoranthene co-treated with chrysene] results in decreased expression of SH3D19 mRNA (PMID 27858113)
- [Benzo(a)pyrene co-treated with benz(a)anthracene co-treated with benzo(b)fluoranthene co-treated with chrysene] results in decreased expression of SH3PXD2A mRNA (PMID 27858113)
- [Benzo(a)pyrene co-treated with benz(a)anthracene co-treated with benzo(b)fluoranthene co-treated with chrysene] results in decreased expression of SHC4 mRNA (PMID 27858113)
- [Benzo(a)pyrene co-treated with benz(a)anthracene co-treated with benzo(b)fluoranthene co-treated with chrysene] results in decreased expression of SIGLECH mRNA (PMID 27858113)
- [Benzo(a)pyrene co-treated with benz(a)anthracene co-treated with benzo(b)fluoranthene co-treated with chrysene] results in increased expression of SLC19A2 mRNA (PMID 27858113)
- [Potassium Dichromate co-treated with potassium chromate(VI)] inhibits the reaction [Benzo(a)pyrene results in increased expression of SLC1A4 mRNA] (PMID 14625279)
- [Benzo(a)pyrene co-treated with benz(a)anthracene co-treated with benzo(b)fluoranthene co-treated with chrysene] results in increased expression of SLC25A33 mRNA (PMID 27858113)
- [Benzo(a)pyrene co-treated with benz(a)anthracene co-treated with benzo(b)fluoranthene co-treated with chrysene] results in decreased expression of SLC26A10 mRNA (PMID 27858113)
- [Benzo(a)pyrene co-treated with benz(a)anthracene co-treated with benzo(b)fluoranthene co-treated with chrysene] results in decreased expression of SLC26A4 mRNA (PMID 27858113)
- [Benzo(a)pyrene co-treated with benz(a)anthracene co-treated with benzo(b)fluoranthene co-treated with chrysene] results in increased expression of SLC2A6 mRNA (PMID 27858113)
- [Benzo(a)pyrene co-treated with benz(a)anthracene co-treated with benzo(b)fluoranthene co-treated with chrysene] results in increased expression of SLC2A9 mRNA (PMID 27858113)
- [Benzo(a)pyrene co-treated with benz(a)anthracene co-treated with benzo(b)fluoranthene co-treated with chrysene] results in increased expression of SLC30A1 mRNA (PMID 27858113)
- [Benzo(a)pyrene co-treated with benz(a)anthracene co-treated with benzo(b)fluoranthene co-treated with chrysene] results in increased expression of SLC35G2 mRNA (PMID 27858113)
- [Benzo(a)pyrene co-treated with benz(a)anthracene co-treated with benzo(b)fluoranthene co-treated with chrysene] results in decreased expression of SLC45A4 mRNA (PMID 27858113)
- [Benzo(a)pyrene co-treated with benz(a)anthracene co-treated with benzo(b)fluoranthene co-treated with chrysene] results in increased expression of SLC46A3 mRNA (PMID 27858113)
- [Benzo(a)pyrene co-treated with benz(a)anthracene co-treated with benzo(b)fluoranthene co-treated with chrysene] results in decreased expression of SLC5A12 mRNA (PMID 27858113)
- [Benzo(a)pyrene co-treated with benz(a)anthracene co-treated with benzo(b)fluoranthene co-treated with chrysene] results in decreased expression of SLC5A3 mRNA (PMID 27858113)
- [Benzo(a)pyrene co-treated with benz(a)anthracene co-treated with benzo(b)fluoranthene co-treated with chrysene] results in increased expression of SLC66A3 mRNA (PMID 27858113)
- [Benzo(a)pyrene co-treated with benz(a)anthracene co-treated with benzo(b)fluoranthene co-treated with chrysene] results in decreased expression of SLC8A1 mRNA (PMID 27858113)
- [Benzo(a)pyrene co-treated with benz(a)anthracene co-treated with benzo(b)fluoranthene co-treated with chrysene] results in decreased expression of SMARCA5-PS mRNA (PMID 27858113)
- [Benzo(a)pyrene co-treated with benz(a)anthracene co-treated with benzo(b)fluoranthene co-treated with chrysene] results in increased expression of SMPD2 mRNA (PMID 27858113)
- [arsenite co-treated with Benzo(a)pyrene] results in decreased expression of SNAI2 mRNA (PMID 15894712)
- [Benzo(a)pyrene co-treated with benz(a)anthracene co-treated with benzo(b)fluoranthene co-treated with chrysene] results in decreased expression of SNAP23 mRNA (PMID 27858113)
- [Benzo(a)pyrene co-treated with benz(a)anthracene co-treated with benzo(b)fluoranthene co-treated with chrysene] results in increased expression of SNAP47 mRNA (PMID 27858113)
- Benzo(a)pyrene promotes the reaction [SNCA protein mutant form results in increased expression of and results in increased phosphorylation of SNCA protein] (PMID 34332006)
- Benzo(a)pyrene promotes the reaction [SNCA protein mutant form results in increased expression of SNCA mRNA] (PMID 34332006, 34332006)
- [Benzo(a)pyrene co-treated with benz(a)anthracene co-treated with benzo(b)fluoranthene co-treated with chrysene] results in decreased expression of SNORD123 mRNA (PMID 27858113)
- [Benzo(a)pyrene co-treated with benz(a)anthracene co-treated with benzo(b)fluoranthene co-treated with chrysene] results in decreased expression of SNTB1 mRNA (PMID 27858113)
- SOD1 protein inhibits the reaction [Benzo(a)pyrene results in increased abundance of Reactive Oxygen Species] (PMID 19666105)
- thymoquinone inhibits the reaction [Benzo(a)pyrene results in decreased activity of SOD1 protein] (PMID 36193556)
- [Catechin co-treated with Benzo(a)pyrene] results in increased expression of SOD2 mRNA (PMID 28533128)
- [Quercetin co-treated with Benzo(a)pyrene] results in increased expression of SOD2 mRNA (PMID 28533128)
- [lipopolysaccharide, E coli O55-B5 co-treated with Benzo(a)pyrene] affects the expression of SOD3 mRNA (PMID 28987381)
- [Potassium Dichromate co-treated with potassium chromate(VI)] inhibits the reaction [Benzo(a)pyrene results in increased expression of SOD3 mRNA] (PMID 14625279)
- [Benzo(a)pyrene co-treated with benz(a)anthracene co-treated with benzo(b)fluoranthene co-treated with chrysene] results in increased expression of SORD mRNA (PMID 27858113)
- [Benzo(a)pyrene co-treated with benz(a)anthracene co-treated with benzo(b)fluoranthene co-treated with chrysene] results in decreased expression of SOX17 mRNA (PMID 27858113)
- [Benzo(a)pyrene co-treated with benz(a)anthracene co-treated with benzo(b)fluoranthene co-treated with chrysene] results in increased expression of SOX4 mRNA (PMID 27858113)
- [Benzo(a)pyrene co-treated with Dextran Sulfate] results in increased expression of SOX4 mRNA (PMID 26271895)
- [Benzo(a)pyrene co-treated with benz(a)anthracene co-treated with benzo(b)fluoranthene co-treated with chrysene] results in increased expression of SPC25 mRNA (PMID 27858113)
- [Benzo(a)pyrene co-treated with benz(a)anthracene co-treated with benzo(b)fluoranthene co-treated with chrysene] results in decreased expression of SPCS2 mRNA (PMID 27858113)
- [Benzo(a)pyrene co-treated with benz(a)anthracene co-treated with benzo(b)fluoranthene co-treated with chrysene] results in decreased expression of SPIN1 mRNA (PMID 27858113)
- [Benzo(a)pyrene co-treated with benz(a)anthracene co-treated with benzo(b)fluoranthene co-treated with chrysene] results in decreased expression of SPON2 mRNA (PMID 27858113)
- [Potassium Dichromate co-treated with potassium chromate(VI)] inhibits the reaction [Benzo(a)pyrene results in increased expression of SPRR1B mRNA] (PMID 14625279)
- [Benzo(a)pyrene co-treated with benz(a)anthracene co-treated with benzo(b)fluoranthene co-treated with chrysene] results in decreased expression of SPTBN1 mRNA (PMID 27858113)
- 3-methyladenine inhibits the reaction [Benzo(a)pyrene results in decreased expression of SQSTM1 protein] (PMID 39454710)
- [arsenite co-treated with Benzo(a)pyrene] results in increased expression of SQSTM1 mRNA (PMID 15894712)
- Chloroquine promotes the reaction [Benzo(a)pyrene results in decreased expression of SQSTM1 protein] (PMID 39454710)
- Benzo(a)pyrene promotes the reaction [Dietary Fats results in increased expression of SREBF1 mRNA] (PMID 31730885)
- Benzo(a)pyrene promotes the reaction [Dietary Fats results in increased expression of SREBF1 protein] (PMID 31730885)
- [Benzo(a)pyrene co-treated with benz(a)anthracene co-treated with benzo(b)fluoranthene co-treated with chrysene] results in increased expression of SRGN mRNA (PMID 27858113)
- [Benzo(a)pyrene co-treated with benz(a)anthracene co-treated with benzo(b)fluoranthene co-treated with chrysene] results in increased expression of SRPK3 mRNA (PMID 27858113)
- [Benzo(a)pyrene co-treated with benz(a)anthracene co-treated with benzo(b)fluoranthene co-treated with chrysene] results in decreased expression of SRRM2 mRNA (PMID 27858113)
- [Benzo(a)pyrene co-treated with benz(a)anthracene co-treated with benzo(b)fluoranthene co-treated with chrysene] results in decreased expression of SSB mRNA (PMID 27858113)
- [Benzo(a)pyrene co-treated with benz(a)anthracene co-treated with benzo(b)fluoranthene co-treated with chrysene] results in increased expression of SSPN mRNA (PMID 27858113)
- [Benzo(a)pyrene co-treated with benz(a)anthracene co-treated with benzo(b)fluoranthene co-treated with chrysene] results in decreased expression of SSR3 mRNA (PMID 27858113)
- [Benzo(a)pyrene co-treated with benz(a)anthracene co-treated with benzo(b)fluoranthene co-treated with chrysene] results in decreased expression of ST6GALNAC1 mRNA (PMID 27858113)
- [Benzo(a)pyrene co-treated with benz(a)anthracene co-treated with benzo(b)fluoranthene co-treated with chrysene] results in increased expression of ST8SIA4 mRNA (PMID 27858113)
- [arsenite co-treated with Benzo(a)pyrene] results in decreased expression of ST8SIA5 mRNA (PMID 15894712)
- [Benzo(a)pyrene co-treated with benz(a)anthracene co-treated with benzo(b)fluoranthene co-treated with chrysene] results in decreased expression of STAU2 mRNA (PMID 27858113)
- [Benzo(a)pyrene co-treated with benz(a)anthracene co-treated with benzo(b)fluoranthene co-treated with chrysene] results in increased expression of STFA1 mRNA (PMID 27858113)
